Curated chemical-gene interactions, Comparative Toxicogenomics Database
Organism: Sus scrofa

Effects on cell and tissue processes:
- [Bungarotoxins affects metabolic process] which results in decreased abundance of the compound, in Serum (PMID 34343594)

Compound: 2-toluic acid (MeSH C009502)
